# MED15
Organism: Homo sapiens

Complexes listed under this subunit:
- MED15-WWTR1 complex: MED15, WWTR1 [CORUM; PMID 18568018]
- Def1p/Rad26p complex: ERCC6, TCHH, MED15 [Compleat; PMID 11859374]